Fosl2 (fos-like antigen 2)
Mus musculus, TRRUST v2

Content: regulatory links found by sentence-based text mining and checked by hand

Activated targets (3):
- Relb (Relb proto-oncogene, NFKB subunit): PMID 15596805, 17446175
- Tgfb1 (transforming growth factor, beta 1): PMID 20427335
- Tgfb3 (transforming growth factor, beta 3): PMID 20427335

Repressed targets (1):
- Adipoq (adiponectin, C1Q and collagen domain containing): PMID 24046454

Targets, direction not stated (1):
- Tcirg1 (T cell, immune regulator 1, ATPase, H+ transporting, lysosomal V0 protein A3): PMID 17419679
